MNXR99267: Beta oxidation of long chain fatty acid

Reaction: octanoyl-CoA (MNXM1093479) + NADH (MNXM10) + acetyl-CoA (MNXM1104266) + NADP(+) (MNXM5) + H2O2 (MNXM732620) = C10:1 fatty acyl-coa (MNXM163329) + CoA (MNXM727276) + O2 (MNXM735438) + NADPH (MNXM738702) + NAD(+) (MNXM8) + H2O (WATER)
Not balanced or not checked.
Compounds:
- octanoyl-CoA (MNXM1093479; chebi:57386), C29H46N7O17P3S, charge -4, SMILES CCCCCCCC(=O)SCCNC(=O)CCNC(=O)[C@H](O)C(C)(C)COP(=O)([O-])OP(=O)([O-])OC[C@H]1O[C@@H](N2C=NC3=C2N=CN=C3N)[C@H](O)[C@@H]1OP(=O)([O-])[O-]
- NADH (MNXM10; chebi:57945), C21H27N7O14P2, charge -2, SMILES NC(=O)C1=CN([C@@H]2O[C@H](COP(=O)([O-])OP(=O)([O-])OC[C@H]3O[C@@H](N4C=NC5=C4N=CN=C5N)[C@H](O)[C@@H]3O)[C@@H](O)[C@H]2O)C=CC1
- acetyl-CoA (MNXM1104266; chebi:57288), C23H34N7O17P3S, charge -4, SMILES CC(=O)SCCNC(=O)CCNC(=O)[C@H](O)C(C)(C)COP(=O)([O-])OP(=O)([O-])OC[C@H]1O[C@@H](N2C=NC3=C2N=CN=C3N)[C@H](O)[C@@H]1OP(=O)([O-])[O-]
- NADP(+) (MNXM5; chebi:58349), C21H25N7O17P3, charge -3, SMILES NC(=O)C1=CC=C[N+]([C@@H]2O[C@H](COP(=O)([O-])OP(=O)([O-])OC[C@H]3O[C@@H](N4C=NC5=C4N=CN=C5N)[C@H](OP(=O)([O-])[O-])[C@@H]3O)[C@@H](O)[C@H]2O)=C1
- H2O2 (MNXM732620; chebi:16240), H2O2, charge 0, SMILES [H]OO[H]
- C10:1 fatty acyl-coa (MNXM163329; biggM:c101_4Zcoa)
- CoA (MNXM727276; chebi:57287), C21H32N7O16P3S, charge -4, SMILES CC(C)(COP(=O)([O-])OP(=O)([O-])OC[C@H]1O[C@@H](N2C=NC3=C2N=CN=C3N)[C@H](O)[C@@H]1OP(=O)([O-])[O-])[C@@H](O)C(=O)NCCC(=O)NCCS
- O2 (MNXM735438; chebi:15379), O2, charge 0, SMILES O=O
- NADPH (MNXM738702; chebi:57783), C21H26N7O17P3, charge -4, SMILES NC(=O)C1=CN([C@@H]2O[C@H](COP(=O)([O-])OP(=O)([O-])OC[C@H]3O[C@@H](N4C=NC5=C4N=CN=C5N)[C@H](OP(=O)([O-])[O-])[C@@H]3O)[C@@H](O)[C@H]2O)C=CC1
- NAD(+) (MNXM8; chebi:57540), C21H26N7O14P2, charge -1, SMILES NC(=O)C1=CC=C[N+]([C@@H]2O[C@H](COP(=O)([O-])OP(=O)([O-])OC[C@H]3O[C@@H](N4C=NC5=C4N=CN=C5N)[C@H](O)[C@@H]3O)[C@@H](O)[C@H]2O)=C1
- H2O (WATER; mnx:WATER), H2O, charge 0, SMILES [H]O[H]

The same reaction in each source database:
- BiGG FAOXC101_4Zx (Beta oxidation of long chain fatty acid): Acetyl-CoA + Hydrogen peroxide + Nicotinamide adenine dinucleotide - reduced + Nicotinamide adenine dinucleotide phosphate + Octanoyl-CoA (n-C8:0CoA) = Coenzyme A + H2O H2O + Nicotinamide adenine dinucleotide + Nicotinamide adenine dinucleotide phosphate - reduced + O2 O2 + C10:1 fatty acyl-coa
